Protein lipoylation via endogenous pathway in Legionella pneumophila subsp. pneumophila (strain Philadelphia 1 / ATCC 33152 / DSM 7513)

Class: Protein modification

Sub-pathway: protein N(6)-(lipoyl)lysine from octanoyl-[acyl-carrier-protein]
Step 1 of 2: Octanoyltransferase, gene lipB (lpg1511), UniProt Q5ZVC9, EC 2.3.1.181
  octanoyl-[ACP] + L-lysyl-[protein] = N(6)-octanoyl-L-lysyl-[protein] + holo-[ACP] + H(+) [RHEA:17665]
  Location: Cytoplasm
  Function: Catalyzes the transfer of endogenously produced octanoic acid from octanoyl-acyl-carrier-protein onto the lipoyl domains of lipoate-dependent enzymes. Lipoyl-ACP can also act as a substrate although octanoyl-ACP is likely to be the physiological substrate.
  Evidence for the pathway: by sequence model
Step 2 of 2: Lipoyl synthase, gene lipA (lpg0745), UniProt Q5ZXI6, EC 2.8.1.8
  [[Fe-S] cluster scaffold protein carrying a second [4Fe-4S](2+) cluster] + N(6)-octanoyl-L-lysyl-[protein] + 2 oxidized [2Fe-2S]-[ferredoxin] + 2 S-adenosyl-L-methionine + 4 H(+) = [[Fe-S] cluster scaffold protein] + N(6)-[(R)-dihydrolipoyl]-L-lysyl-[protein] + 4 Fe(3+) + 2 hydrogen sulfide + 2 5'-deoxyadenosine + 2 L-methionine + 2 reduced [2Fe-2S]-[ferredoxin] [RHEA:16585]
  Cofactors: [4Fe-4S] cluster
  Location: Cytoplasm
  Function: Catalyzes the radical-mediated insertion of two sulfur atoms into the C-6 and C-8 positions of the octanoyl moiety bound to the lipoyl domains of lipoate-dependent enzymes, thereby converting the octanoylated domains into lipoylated derivatives.
  Evidence for the pathway: by sequence model
